Regulon: PhnF regulon
Organism: Burkholderia mallei ATCC 23344
Source: RegPrecise 3
Regulator type: Transcription factor
Regulation mode: repressor
Size: 9 genes in 3 operons
Method: comparative genomics reconstruction; positions are relative to the first gene's start codon
Biological process: Phosphonate utilization
Regulator family: GntR/Others
Regulator locus tag: BMA2399
Regulog: PhnF - Burkholderia

Regulated operons:
Operon phnF-rcsF-phnN
  Site: TCTAAACGTCTAGACGTCTATA at -130 (score 6.9)
  phnF (BMA2399): Transcriptional regulator for phosphonate utilization, GntR family
  rcsF (BMA2398): Protein RcsF involved in phosphonates utilization
  phnN (BMA2397): Ribose 1,5-bisphosphokinase activity (phosphoribosyl diphosphate forming)
Operon phnG-phnH-phnI-phnJ-phnK
  Site: TATAGACGTCTAGACGTTTAGA at -66 (score 6.9)
  phnG (BMA2400): Methylphosphonate degradation complex, carbon-phosphorus lyase subunit PhnG
  phnH (BMA2401): Methylphosphonate degradation complex, carbon-phosphorus lyase subunit PhnH
  phnI (BMA2402): Methylphosphonate degradation complex, carbon-phosphorus lyase subunit PhnI
  phnJ (BMA2403): Methylphosphonate degradation complex, carbon-phosphorus lyase subunit PhnJ
  phnK (BMA2404): Methylphosphonate degradation complex, carbon-phosphorus lyase subunit PhnK
Operon phnC
  Sites: GAAAAACATCTAGACGTATATA at -109 (score 5.3); TCTAGACGTATATACGGATTCA at -101 (score 5.3)
  phnC (BMA2407): Phosphonate ABC transporter ATP-binding protein (TC 3.A.1.9.1)
